# MAPK1

Organism: Gallus gallus
Source: iPTMnet
Note: the organism is that of the substrates

Substrates (phosphorylation sites) (1):
- BRAF (B-Raf proto-oncogene, serine/threonine kinase): S750 (UniProt); T753 (UniProt); PMID 14654779
